# potassium channel LctB
KEGG ortholog K08713
Symbol: lctB

Functional classification
- KEGG Orthology (KO) > Brite Hierarchies > Protein families: signaling and cellular processes > Transporters
- Transporters > Other transporters > Pores ion channels

Cross-references
- COG: COG1226
- TC: 1.A.1.29.1

References
- Wolters M et al. Bacillus stearothermophilus lctB gene gives rise to functional K+ channels in Escherichia coli and in Xenopus oocytes. Receptors Channels 6:477-91 (1999) PMID:10635064
- Barstow D et al. Sequence of the Bacillus caldotenax and Bacillus stearothermophilus lctB genes. Nucleic Acids Res 15:1331 (1987) PMID:3029705
